N-myristoyltransferase functions during T cell activation
Myristoylation: An Important Protein Modification in the Immune Response. Daniel Ikenna Udenwobele, et al. Front Immunol. 2017;8:751. PMC5492501, Figure 3

Schematic representation of N-myristoyltransferase functions during T cell activation. (A) Simultaneous cross-linking of T cell receptor, CD3, and CD28 on cell by the peptide presented on the major histocompatibility complex on the antigen-presenting cell (APC) induces myristoylation (Myr) of Lck which then associates with either CD4 or CD8, leading to the phosphorylation of immunoreceptor tyrosine-based activation motifs (ITAMs) of CD3. This mediates recruitment of ZAP-70 that activates Lat. Phosphorylated Lat serves as a docking site, recruiting multiple adaptor proteins essential for mediating downstream signals during T cell activation. PLC is among the several signaling proteins recruited by activated Lat, PLC mediates the activation of protein kinase C (PKC), which in turn activates myristoylated alanine-rich C kinase substrate (MARCKS). Formins (FNML) are equally activated in parallel by geranylgeranylated (Ger) cell division control protein 42, which helps in maintaining membrane plasticity that is very essential during the formation of immunological synapse. Also, inositol triphosphate, product of PLC, initiates calcium signaling by binding to its receptor on the endoplasmic reticulum. Binding of Ca2+ ion to FUS1, a calcium-myristoyl protein switch, promotes the release of the myristoyl group from the myristoyl-binding hydrophobic pocket and anchoring of the protein in mitochondrial membrane structures ensuring mitochondrial calcium handling. (B). However, knockout or inhibition of NMT activity makes Lck to be predominantly cytosolic. Cytosolic Lck is unable to phosphorylate ITAMs and as a consequence cannot reconstitute T cell downstream signaling pathway. Similarly, non-myristoylated MARCKS and FNMLs are unable to induce membrane plasticity.

Candidate Homo sapiens genes, from OCR of the figure and alias matching: APC, GER, CD4, ZAP70, PLCG1, MARCKS, LCK, MCU, FOS, LAT
